GLI1 (GLI family zinc finger 1)
Homo sapiens, CollecTRI

Content: signed transcription factor to target gene interactions collected from curated and text-mined resources

Activated targets (130):
- ABCB1 (ATP binding cassette subfamily B member 1): ExTRI, NTNU curated (sign from the factor's usual mode); PMID 23423781
- ABCG2 (ATP binding cassette subfamily G member 2 (JR blood group)): ExTRI, NTNU curated (sign from the factor's usual mode); PMID 23423781
- AKT1 (AKT serine/threonine kinase 1): ExTRI, NTNU curated, TRRUST (sign from the factor's usual mode); PMID 23580656
- ANGPT4 (angiopoietin 4): TFactS; PMID 19095649
- AQP1 (aquaporin 1 (Colton blood group)): Pavlidis2021; PMID 27157540
- ARTN (artemin): TFactS; PMID 19095649
- BCL2 (BCL2 apoptosis regulator): ExTRI, NTNU curated, Pavlidis2021, TFactS, TRRUST; PMID 14555646, 15520176, 19074837, 19736394, 21135115, 21940310, 24739390
- BHLHE41 (basic helix-loop-helix family member e41): ExTRI, NTNU curated, TRRUST; PMID 24165159
- BIRC3 (baculoviral IAP repeat containing 3): Pavlidis2021; PMID 26815504
- BMI1 (BMI1 proto-oncogene, polycomb ring finger): ExTRI, NTNU curated; PMID 21685941
- CAMK1D (calcium/calmodulin dependent protein kinase ID): TFactS; PMID 19095649
- CCN1 (cellular communication network factor 1): TRRUST; PMID 22056874
- CCND1 (cyclin D1): ExTRI, GEREDB, NTNU curated, SIGNOR; PMID 18524848, 19860666, 23074268, 23740243
- CCND2 (cyclin D2): TFactS; PMID 11719506
- CD24 (CD24 molecule): ExTRI, NTNU curated; PMID 21666711
- CDC14A (cell division cycle 14A): TFactS; PMID 19095649
- CDH1 (cadherin 1): GEREDB; PMID 19028702
- CDK2 (cyclin dependent kinase 2): ExTRI, NTNU curated, TRRUST; PMID 20647328
- CFLAR (CASP8 and FADD like apoptosis regulator): GEREDB (sign from the factor's usual mode); PMID 19860666
- CLDN2 (claudin 2): TFactS; PMID 19095649
- CNKSR1 (connector enhancer of kinase suppressor of Ras 1): TFactS; PMID 19095649
- CP (ceruloplasmin): TFactS; PMID 11716497
- CTNNB1 (catenin beta 1): GEREDB; PMID 19329935, 19930158
- CXCL14 (C-X-C motif chemokine ligand 14): TFactS; PMID 19095649
- CXCR4 (C-X-C motif chemokine receptor 4): TFactS; PMID 18924150
- DKK2 (dickkopf Wnt signaling pathway inhibitor 2): ExTRI, NTNU curated (sign from the factor's usual mode); PMID 16328026
- DKK3 (dickkopf Wnt signaling pathway inhibitor 3): ExTRI, NTNU curated (sign from the factor's usual mode); PMID 16328026
- DKK4 (dickkopf Wnt signaling pathway inhibitor 4): ExTRI, NTNU curated (sign from the factor's usual mode); PMID 16328026
- DNER (delta/notch like EGF repeat containing): TFactS; PMID 19095649
- DRG2 (developmentally regulated GTP binding protein 2): TFactS; PMID 11719506
- EFNB2 (ephrin B2): TFactS; PMID 19095649
- FA2H (fatty acid 2-hydroxylase): TFactS; PMID 19095649
- FADS2 (fatty acid desaturase 2): TFactS; PMID 19095649
- FBLIM1 (filamin binding LIM protein 1): TFactS; PMID 19095649
- FBN2 (fibrillin 2): TFactS; PMID 19095649
- FGF19 (fibroblast growth factor 19): ExTRI, NTNU curated; PMID 18279667
- FGF5 (fibroblast growth factor 5): TFactS; PMID 19095649
- FMO1 (flavin containing dimethylaniline monoxygenase 1): TFactS; PMID 17873912, 19095649
- FOXA2 (forkhead box A2): Pavlidis2021, TFactS; PMID 10433919, 12384550, 9118802, 9247260
- FOXD1 (forkhead box D1): TFactS; PMID 12444557
- FOXM1 (forkhead box M1): Pavlidis2021, TFactS; PMID 12183437
- FRZB (frizzled related protein): ExTRI, GEREDB, NTNU curated (sign from the factor's usual mode); PMID 16328026, 17035233
- FST (follistatin): ExTRI, GEREDB, NTNU curated; PMID 18319260, 19860666
- GLI1 (GLI family zinc finger 1): ExTRI, NTNU curated, Pavlidis2021, SIGNOR; PMID 15111393, 16571352, 19513567, 21076395, 23928057
- GLIS1 (GLIS family zinc finger 1): GEREDB; PMID 12385751
- GREM1 (gremlin 1, DAN family BMP antagonist): GEREDB (sign from the factor's usual mode); PMID 19860666
- HAS2 (hyaluronan synthase 2): Pavlidis2021; PMID 23313125
- HES1 (hes family bHLH transcription factor 1): TFactS; PMID 17873912, 19095649
- HHIP (hedgehog interacting protein): GEREDB, SIGNOR; PMID 16571352, 19860666
- HSD11B1 (hydroxysteroid 11-beta dehydrogenase 1): TFactS; PMID 19095649
- ID4 (inhibitor of DNA binding 4): TFactS; PMID 19095649
- IGF2 (insulin like growth factor 2): TFactS; PMID 12444557
- IGFBP6 (insulin like growth factor binding protein 6): ExTRI, GEREDB, NTNU curated, TFactS; PMID 11719506, 19736394, 21940310
- IL1R2 (interleukin 1 receptor type 2): TRRUST (sign from the factor's usual mode); PMID 16880536
- IL6 (interleukin 6): ExTRI, NTNU curated (sign from the factor's usual mode); PMID 23482563
- INS (insulin): GEREDB (sign from the factor's usual mode); PMID 8216442
- ITGB1 (integrin subunit beta 1): GEREDB; PMID 19028702
- ITIH3 (inter-alpha-trypsin inhibitor heavy chain 3): TFactS; PMID 11716497
- JUN (Jun proto-oncogene, AP-1 transcription factor subunit): ExTRI, GEREDB, NTNU curated, TRRUST; PMID 19219074
- LGI2 (leucine rich repeat LGI family member 2): TFactS; PMID 19095649
- LHFPL6 (LHFPL tetraspan subfamily member 6): TFactS; PMID 19095649
- MAP3K12 (mitogen-activated protein kinase kinase kinase 12): TFactS; PMID 19095649
- MCMBP (minichromosome maintenance complex binding protein): TFactS; PMID 19095649
- MGMT (O-6-methylguanine-DNA methyltransferase): TFactS; PMID 18924150
- MMP14 (matrix metallopeptidase 14): GEREDB; PMID 19028702
- MR1 (major histocompatibility complex, class I-related): TFactS; PMID 19095649
- MUC5AC (mucin 5AC, oligomeric mucus/gel-forming): ExTRI, NTNU curated, TRRUST; PMID 20972463
- MYCL (MYCL proto-oncogene, bHLH transcription factor): TFactS; PMID 18924150
- MYCN (MYCN proto-oncogene, bHLH transcription factor): GEREDB, SIGNOR; PMID 19860666
- MYO15A (myosin XVA): TFactS; PMID 11719506
- NEK2 (NIMA related kinase 2): Pavlidis2021; PMID 28035348
- NHLH1 (nescient helix-loop-helix 1): ExTRI, NTNU curated, Pavlidis2021; PMID 18231642
- NKX2-1 (NK2 homeobox 1): GEREDB; PMID 9584120
- NKX2-8 (NK2 homeobox 8): GEREDB (sign from the factor's usual mode); PMID 16888327
- NPDC1 (neural proliferation, differentiation and control 1): TFactS; PMID 11719506
- NPM1 (nucleophosmin 1): TFactS; PMID 18924150
- NTRK3 (neurotrophic receptor tyrosine kinase 3): TFactS; PMID 19095649
- PDE9A (phosphodiesterase 9A): TFactS; PMID 19095649
- PDGFRA (platelet derived growth factor receptor alpha): ExTRI, GEREDB, NTNU curated, Pavlidis2021, TRRUST; PMID 15811134, 21135115, 24886827
- PLTP (phospholipid transfer protein): TFactS; PMID 18924150
- PLXNA2 (plexin A2): TFactS; PMID 19095649
- POMC (proopiomelanocortin): ExTRI, NTNU curated; PMID 15572433
- PRDM1 (PR/SET domain 1): GEREDB (sign from the factor's usual mode); PMID 19860666
- PRDM8 (PR/SET domain 8): TFactS; PMID 19095649
- PROKR1 (prokineticin receptor 1): TFactS; PMID 19095649
- PRPSAP1 (phosphoribosyl pyrophosphate synthetase associated protein 1): TFactS; PMID 18924150
- PTCH1 (patched 1): ExTRI, NTNU curated, Pavlidis2021, SIGNOR, TFactS; PMID 11719506, 15087129, 16571352, 19860666, 21076395
- PTCH2 (patched 2): GEREDB (sign from the factor's usual mode); PMID 19860666
- PTHLH (parathyroid hormone like hormone): ExTRI, NTNU curated (sign from the factor's usual mode); PMID 12810168
- RASL11B (RAS like family 11 member B): TFactS; PMID 19095649
- RASSF8 (Ras association domain family member 8): TFactS; PMID 19095649
- RBM24 (RNA binding motif protein 24): TFactS; PMID 19095649
- RBPMS (RNA binding protein, mRNA processing factor): TFactS; PMID 19095649
- REG4 (regenerating family member 4): ExTRI, NTNU curated, Pavlidis2021; PMID 21494603
- RGS16 (regulator of G protein signaling 16): TFactS; PMID 18924150
- RRM2B (ribonucleotide reductase regulatory TP53 inducible subunit M2B): TFactS; PMID 19095649
- RUNX2 (RUNX family transcription factor 2): Pavlidis2021; PMID 23383321
- RUNX3 (RUNX family transcription factor 3): Pavlidis2021; PMID 23383321
- S100A7 (S100 calcium binding protein A7): TRRUST (sign from the factor's usual mode); PMID 16880536
- S100A9 (S100 calcium binding protein A9): TRRUST (sign from the factor's usual mode); PMID 16880536
- SCARA5 (scavenger receptor class A member 5): TFactS; PMID 19095649
- SCARB1 (scavenger receptor class B member 1): TFactS; PMID 19095649
- SEPTIN7 (septin 7): TFactS; PMID 19095649
- SFRP1 (secreted frizzled related protein 1): ExTRI, NTNU curated, TFactS, TRRUST; PMID 16328026, 17035233, 19930158
- SHH (sonic hedgehog signaling molecule): GEREDB, TFactS; PMID 16855373, 19384336, 9247260
- SLC19A1 (solute carrier family 19 member 1): TFactS; PMID 18924150
- SLITRK6 (SLIT and NTRK like family member 6): TFactS; PMID 19095649
- SMAD4 (SMAD family member 4): TRRUST (sign from the factor's usual mode); PMID 24739390
- SMOC2 (SPARC related modular calcium binding 2): TFactS; PMID 19095649
- SNAI1 (snail family transcriptional repressor 1): GEREDB, TFactS; PMID 16158046
- SOCS1 (suppressor of cytokine signaling 1): ExTRI, NTNU curated, TRRUST; PMID 24058673
- SOX14 (SRY-box transcription factor 14): ExTRI, NTNU curated; PMID 20074681
- SOX9 (SRY-box transcription factor 9): Pavlidis2021, TRRUST; PMID 17409199
- SPAG9 (sperm associated antigen 9): TFactS; PMID 19095649
- SPP1 (secreted phosphoprotein 1): Pavlidis2021, TFactS; PMID 11719506, 19556240
- STEAP4 (STEAP4 metalloreductase): TFactS; PMID 19095649
- STXBP6 (syntaxin binding protein 6): TFactS; PMID 19095649
- TERT (telomerase reverse transcriptase): Pavlidis2021; PMID 24086482
- TGFB1 (transforming growth factor beta 1): ExTRI, NTNU curated (sign from the factor's usual mode); PMID 22859956
- TIAM1 (TIAM Rac1 associated GEF 1): TFactS; PMID 19095649
- TMEM69 (transmembrane protein 69): TFactS; PMID 19095649
- TNMD (tenomodulin): TFactS; PMID 19095649
- TP53 (tumor protein p53): TFactS; PMID 18924150
- TRIB2 (tribbles pseudokinase 2): TFactS; PMID 19095649
- TST (thiosulfate sulfurtransferase): TFactS; PMID 18924150
- UCHL3 (ubiquitin C-terminal hydrolase L3): TFactS; PMID 19095649
- USP7 (ubiquitin specific peptidase 7): TFactS; PMID 11719506
- VEGFA (vascular endothelial growth factor A): ExTRI, GEREDB, NTNU curated; PMID 19028702, 21666711
- VIM (vimentin): GEREDB; PMID 19028702
- VLDLR (very low density lipoprotein receptor): TFactS; PMID 19095649

Repressed targets (49):
- NTRK2 (neurotrophic receptor tyrosine kinase 2): TFactS; PMID 18924150
- EMB (embigin): TFactS; PMID 11719506
- ALCAM (activated leukocyte cell adhesion molecule): TFactS; PMID 18924150
- CLCA1 (chloride channel accessory 1): TFactS; PMID 19095649
- SFRP2 (secreted frizzled related protein 2): TFactS; PMID 12444557
- PRKCH (protein kinase C eta): TFactS; PMID 18924150
- KIDINS220 (kinase D interacting substrate 220): TFactS; PMID 18924150
- SKIC8 (SKI8 subunit of superkiller complex): TFactS; PMID 19095649
- CCPG1 (cell cycle progression 1): TFactS; PMID 18924150
- SH3GLB1 (SH3 domain containing GRB2 like, endophilin B1): TFactS; PMID 11719506
- FOXA1 (forkhead box A1): TFactS; PMID 18924150
- DMP1 (dentin matrix acidic phosphoprotein 1): TFactS; PMID 19095649
- MTUS1 (microtubule associated scaffold protein 1): TFactS; PMID 18924150
- GATM (glycine amidinotransferase): TFactS; PMID 18924150
- PF4 (platelet factor 4): TFactS; PMID 19095649
- RGS4 (regulator of G protein signaling 4): TFactS; PMID 19095649
- ADAM12 (ADAM metallopeptidase domain 12): TFactS; PMID 19095649
- GOSR1 (golgi SNAP receptor complex member 1): TFactS; PMID 11719506
- SLIT2 (slit guidance ligand 2): TFactS; PMID 18924150
- GRHL2 (grainyhead like transcription factor 2): TFactS; PMID 19095649
- KREMEN1 (kringle containing transmembrane protein 1): TFactS; PMID 19095649
- FAS (Fas cell surface death receptor): TRRUST; PMID 21135115
- SGK1 (serum/glucocorticoid regulated kinase 1): TFactS; PMID 18924150
- SUFU (SUFU negative regulator of hedgehog signaling): TFactS; PMID 19095649
- MYC (MYC proto-oncogene, bHLH transcription factor): TFactS; PMID 16299030
- H2AX (H2A.X variant histone): TRRUST; PMID 21860067
- TSC22D1 (TSC22 domain family member 1): TFactS; PMID 11719506
- AMH (anti-Mullerian hormone): TFactS; PMID 12444557
- MLH1 (mutL homolog 1): ExTRI, NTNU curated; PMID 24165159
- JUP (junction plakoglobin): TFactS; PMID 11719506
- FKBP1A (FKBP prolyl isomerase 1A): TFactS; PMID 19095649
- EGFR (epidermal growth factor receptor): GEREDB; PMID 18281251
- DARS2 (aspartyl-tRNA synthetase 2, mitochondrial): TFactS; PMID 11719506
- CX3CL1 (C-X3-C motif chemokine ligand 1): TFactS; PMID 19095649
- EGR2 (early growth response 2): TFactS, TRRUST; PMID 18924150
- CDKN1A (cyclin dependent kinase inhibitor 1A): GEREDB; PMID 16322228
- SYNM (synemin): TFactS; PMID 18924150
- ATG12 (autophagy related 12): TFactS; PMID 19095649
- MYO1E (myosin IE): TFactS; PMID 18924150
- TOM1 (target of myb1 membrane trafficking protein): TFactS; PMID 11719506
- NR1H4 (nuclear receptor subfamily 1 group H member 4): TFactS; PMID 19095649
- MMP13 (matrix metallopeptidase 13): TFactS; PMID 14691458, 19095649
- CYLD (CYLD lysine 63 deubiquitinase): ExTRI, NTNU curated; PMID 21577203
- TNFRSF10B (TNF receptor superfamily member 10b): TRRUST; PMID 21135115
- CLCA2 (chloride channel accessory 2): TFactS; PMID 19095649
- PDE4B (phosphodiesterase 4B): TFactS; PMID 18924150
- KANK1 (KN motif and ankyrin repeat domains 1): TFactS; PMID 18924150
- DNAJB9 (DnaJ heat shock protein family (Hsp40) member B9): TFactS; PMID 18924150
- TNFAIP6 (TNF alpha induced protein 6): TFactS; PMID 19095649
